Organism: Mus musculus
Source: CORUM
Purification: light scattering
Reference: PMID 15768032

Subunits (2):
- Lef1 (lymphoid enhancer binding factor 1): Lymphoid enhancer-binding factor 1 
- Tle1 (transducin-like enhancer of split 1): Transducin-like enhancer protein 1

Complex: Lef1-Tle1 complex
In the absence of nuclear beta-catenin, Tcf/Lefs act as transcriptional repressors by binding to Groucho/TLE proteins.
Functions: regulation of RNA biosynthetic process; regulation of transcription, DNA-templated; DNA binding
